# Cerebral cavernous malformation
KEGG disease H00534
Category: Congenital malformation

Cerebral cavernous malformations (CCM) are vascular malformations of the central nervous system comprising enlarged caverns with a single layer of endothelium, which easily lead to cerebral hemorrhages. The disease present as either sporadic or autosomal dominant conditions and is linked to three genes KRIT1, MGC4607, and PDCD10. Mutations in KRIT1 impair its interaction with ICAP-1 alpha, and influence beta 1 integrin-dependent angiogenesis.

## Genes
  (CCM1) KRIT1 (KRIT1 ankyrin repeat containing)
  (CCM2) MGC4607 (CCM2 scaffold protein)
  (CCM3) PDCD10 (programmed cell death 10)
  (CCM4) PIK3CA (phosphatidylinositol-4,5-bisphosphate 3-kinase catalytic subunit alpha)
  (CCM5) MAP3K3 (mitogen-activated protein kinase kinase kinase 3)

## Pathways
  PI3K-Akt signaling pathway (hsa04151)

## Networks
  PI3K signaling (nt06530)

## Classification
  Human diseases in ICD-11 classification > 08 Diseases of the nervous system > Cerebrovascular diseases > 8B22  Certain specified cerebrovascular diseases
  Pathway-based classification of diseases > Signal transduction > nt06530  PI3K signaling

## Cross-references
  ICD-11: 8B22.41
  MeSH: D020786
  OMIM: 116860 603284 603285 619538 621032

## References
  Brouillard P and Vikkula M. Genetic causes of vascular malformations. Hum Mol Genet 16 Spec No. 2:R140-9 (2007) doi:10.1093/hmg/ddm211
  Wang QK. Update on the molecular genetics of vascular anomalies. Lymphat Res Biol 3:226-33 (2005) PMID:16379592 [CCM1,2,3]
  Peyre M et al. Somatic PIK3CA Mutations in Sporadic Cerebral Cavernous Malformations. N Engl J Med 385:996-1004 (2021) PMID:34496175 [CCM4]
  Hong T et al. Somatic MAP3K3 and PIK3CA mutations in sporadic cerebral and spinal cord cavernous malformations. Brain 144:2648-2658 (2021) PMID:33729480 [CCM5]
